YybA regulon
Lactobacillus johnsonii NCC 533, RegPrecise 3

Biological process: unknown
Regulator family: MarR
Regulator locus tag: LJ0661
Regulog: YybA - Lactobacillaceae
Regulator type: Transcription factor
Size: 2 genes in 1 operons
Method: comparative genomics reconstruction; positions are relative to the first gene's start codon

Regulated operons:
- yybA-LBA1664. Site: TTATTGTCGCATTTGCAACAATAA at -67 (score 7.8). Genes: yybA (LJ0661): Predicted transcriptional regulator, MarR family; LBA1664 (LJ0662): Protease synthase and sporulation negative regulatory protein PAI 1.
